Organism: Rattus norvegicus

Ligands in cell-cell communication lists:
Efna1 (Ephrin-A1): listed by ConnectomeDB2025; PMID 10366629, 12775584, 22568954
Efna2: listed by ConnectomeDB2025; inferred from the human pair; PMID 22568954
Efna3: listed by ConnectomeDB2025; inferred from the human pair; PMID 12496762, 22568954
Efna4: listed by ConnectomeDB2025; PMID 10366629, 22568954
Efna5 (Ephrin-A5): listed by ConnectomeDB2025; inferred from the human pair; PMID 22568954, 23385583, 23959867
Efnb1 (Ephrin-B1): listed by ConnectomeDB2025; inferred from the human pair; PMID 22568954
Efnb2: listed by ConnectomeDB2025; inferred from the human pair; PMID 12761826, 22568954
Efnb3: listed by ConnectomeDB2025; PMID 12383247, 12649481, 22568954

Receptor: Epha4